A lipid-related gene of Macaca mulatta (LIPID MAPS Proteome Database).

The entry described above is Pex1, peroxisomal biogenesis factor 1 (Macaca mulatta).